Transcription factor: NFE2 (nuclear factor, erythroid 2)
Species: Homo sapiens
Database: OmniPath curated transcription factor targets

Targets, with the resources that list them (151):
- DNAJC8: ENCODE-proximal
- UBE2B: ENCODE-proximal
- PIP4P1: ENCODE-proximal
- ATP6V1C1: ENCODE-proximal
- VPS26A (VPS26 retromer complex component A): ENCODE-proximal
- UVRAG: ENCODE-proximal
- ZNF358: ENCODE-proximal
- GLA: ENCODE-proximal
- RAB36 (RAB36, member RAS oncogene family): ENCODE-proximal
- GNAZ: ENCODE-proximal
- FANK1: ENCODE-proximal
- THAP7: ENCODE-proximal
- KAT5: ENCODE-proximal
- CD7: ENCODE-distal
- HPS5 (HPS5 biogenesis of lysosomal organelles complex 2 subunit 2): ENCODE-proximal
- TPP1: ENCODE-proximal
- ANKRD30BL: ENCODE-proximal
- GET4: ENCODE-proximal
- BACC1: ENCODE-proximal
- ERP29: ENCODE-proximal
- WASHC2A: ENCODE-proximal
- ATP6V0D1: ENCODE-proximal
- GALNS: ENCODE-proximal
- WDR81: ENCODE-proximal
- LAMP1: ENCODE-proximal
- SGO1: ENCODE-proximal
- BCR: ENCODE-proximal
- HBE1: CollecTRI, DoRothEA, ExTRI, NTNU.Curated, SIGNOR, TRRUST; PMID 16287851, 8423810, 8887635
- GABARAP: ENCODE-proximal
- SPPL3: ENCODE-proximal
- HEXA-AS1: ENCODE-proximal
- PI4KA: ENCODE-proximal
- AMDHD2: ENCODE-proximal
- GNPTG: ENCODE-proximal
- DPEP1: ENCODE-distal
- DVL2 (dishevelled segment polarity protein 2): ENCODE-proximal
- ACTMAP: ENCODE-proximal
- BLOC1S1: ENCODE-proximal
- VPS11: ENCODE-proximal
- ETFB: ENCODE-distal
- SGTA: ENCODE-proximal
- AIF1L: ENCODE-proximal
- MCOLN1: ENCODE-proximal
- TRAPPC2L: ENCODE-proximal
- CDK4: ENCODE-proximal
- GSS: CollecTRI, DoRothEA, TRRUST; PMID 15890065
- ATP6V1G1: ENCODE-proximal
- TCF12: ENCODE-distal
- APEX1: ENCODE-proximal
- GJA4: ENCODE-distal
- MFSD1: ENCODE-proximal
- NEURL2: ENCODE-proximal
- WWP2 (WW domain containing E3 ubiquitin protein ligase 2): ENCODE-proximal
- PNP: ENCODE-proximal
- FAHD1: ENCODE-proximal
- RSPH14: ENCODE-proximal
- NOTUM: ENCODE-distal
- CTSA: ENCODE-proximal
- SERPINF2: ENCODE-distal
- SLC35A5: ENCODE-proximal
- FNDC3A: ENCODE-proximal
- SNAP29: ENCODE-proximal
- PPIL2: ENCODE-proximal
- APOBR: ENCODE-proximal
- TRMT2A: ENCODE-proximal
- LSR: ENCODE-distal
- TBXA2R: CollecTRI, DoRothEA, DoRothEA-A, ExTRI, HTRI, HTRIdb, NTNU.Curated, TRRUST; PMID 18698092
- VPS33A: ENCODE-proximal
- PHF23 (PHD finger protein 23): ENCODE-proximal
- ATP6V0C: ENCODE-proximal
- CCDC116: ENCODE-proximal
- CEP162: ENCODE-proximal
- SDF2L1: ENCODE-proximal
- CLCN7: ENCODE-proximal
- ATP6V1H: ENCODE-proximal
- CUTA: ENCODE-proximal
- SLC38A7: ENCODE-proximal
- SLC36A1: ENCODE-proximal
- AHSP: ARACNe-GTEx, CollecTRI, DoRothEA, ExTRI, HTRI, HTRIdb, NTNU.Curated; PMID 21232177
- NBPF1: ENCODE-proximal
- PLD3: ENCODE-proximal
- HEXA: ENCODE-proximal
- NAPA: ENCODE-proximal
- HEPACAM: ENCODE-distal
- RETREG2: ENCODE-proximal
- ANKRD12: ENCODE-proximal
- NUP214: ENCODE-proximal
- LIPC: ENCODE-distal
- NAGPA: ENCODE-proximal
- TMEM116: ENCODE-proximal
- RRAGC: ENCODE-proximal
- GBA1: ENCODE-proximal
- ILF3: ENCODE-proximal
- RNASEH2C: ENCODE-proximal
- HSPBAP1: ENCODE-proximal
- SIRAL1: ENCODE-proximal
- ASPSCR1: ENCODE-distal
- CROCCP2: ENCODE-proximal
- TRIM73: ENCODE-distal
- OSGEP: ENCODE-proximal
- HOXB7: ENCODE-proximal
- AGXT: ENCODE-distal
- ATG3: ENCODE-proximal
- HNRNPH2 (heterogeneous nuclear ribonucleoprotein H2): ENCODE-proximal
- RPUSD4: ENCODE-proximal
- MARCHF9 (membrane associated ring-CH-type finger 9): ENCODE-proximal
- CHRNB2: ENCODE-proximal
- RAD9A: ENCODE-proximal
- KLK8: ENCODE-distal
- YDJC: ENCODE-proximal
- COMMD9: ENCODE-proximal
- TANGO2: ENCODE-proximal
- TSPAN31: ENCODE-proximal
- GTF2H1: ENCODE-proximal
- AKR1C2: CollecTRI, DoRothEA, HTRI, HTRIdb; PMID 16478829
- GCLC: CollecTRI, DoRothEA, ReMap, TRRUST; PMID 16054171
- RNASEK: ENCODE-proximal
- KDM4C: DoRothEA, ENCODE-proximal, ReMap
- SNRPA: ENCODE-proximal
- MTHFR: ENCODE-proximal
- DCPH1: ENCODE-proximal
- TBXAS1: ARACNe-GTEx, CollecTRI, DoRothEA, ExTRI, HTRI, HTRIdb, NTNU.Curated, ReMap; PMID 11956185, 14565864
- SLC33A1: ENCODE-proximal
- ZNF292: ENCODE-proximal
- HAGH (hydroxyacylglutathione hydrolase): ENCODE-proximal
- WASHC2C: ENCODE-proximal
- COMMD8: ENCODE-proximal
- KLHL12: ENCODE-proximal
- TRMO: ENCODE-proximal
- ATP6V0B: ENCODE-proximal
- G6PC3: ENCODE-proximal
- C19orf47: ENCODE-proximal
- BAX: ENCODE-proximal
- TSR3: ENCODE-proximal
- TAF10: ENCODE-proximal
- QRFP: ENCODE-proximal
- MAPK1: DoRothEA, ENCODE-proximal, ReMap
- SUMF1: ENCODE-proximal
- PRR5L (proline rich 5 like): ENCODE-proximal
- AGRP: ENCODE-proximal
- SPNS1: ENCODE-proximal
- NPTN: ENCODE-proximal
- CLN3: ENCODE-proximal
- LAMTOR1: ENCODE-proximal
- FIBCD1: ENCODE-proximal
- RMND1: ENCODE-proximal
- MARCHF8: DoRothEA, ENCODE-proximal, ReMap
- AP5Z1: ENCODE-proximal
- UBE2Q1: ENCODE-proximal
- CLCN6: ENCODE-proximal
- GNS: ENCODE-proximal
